CYP2B6 (cytochrome P450, family 2, subfamily B, polypeptide 6)
Signalling relations curated in SPIKE. Organism: Homo sapiens.

Upstream: RXR-PXR activates (+) CYP2B6 by transcription regulation [Wang 2003, PMID 12695351] [Duniec-Dmuchowski 2009, PMID 19158313]
Upstream: VDR activates (+) CYP2B6 by transcription regulation [Drocourt 2002, PMID 11991950]